bcl6aa (ZFIN:ZDB-GENE-040426-1696)
GO-CAM causal activity model. Organism: Danio rerio.

Annotated activities:
- bcl6aa acts causally upstream of or within negative regulation of intrinsic apoptotic signaling pathway by p53 class mediator [PMID 23669349]
- bcl6aa acts causally upstream of or within retina morphogenesis in camera-type eye [PMID 23669349]